Relations of Homo sapiens TRPC7 in Comparative Toxicogenomics Database, through Pathway Commons
This database curates links between chemicals and genes. Its gene-to-gene pairs are inferred by rule, often only because both genes are linked to the same chemical, so the cited papers may not show a direct effect.

TRPC7 is affected by 2-palmitoylglycerol [PMID 37199045]; CGP 52608 [PMID 28238834]; aflatoxin B1 [PMID 27153756]; aristolochic acid A [PMID 33212167]; benzo[a]pyrene [PMID 27901495, 30157460]; microcystin RR [PMID 19111056].
TRPC7 is in a complex with RORA.